MNXR115876: S-sulfanylglutathione:oxygen oxidoreductase

Reaction: glutathione S,S-dioxide (MNXM145853) + H(+) (MNXM1) = S-sulfanylglutathione (MNXM2032) + O2 (MNXM735438)
Mass and charge balanced.
Compounds:
- glutathione S,S-dioxide (MNXM145853; chebi:85586), C10H15N3O8S2, charge -2, SMILES [NH3+][C@@H](CCC(=O)N[C@@H](CSS(=O)[O-])C(=O)NCC(=O)[O-])C(=O)[O-]
- H(+) (MNXM1; mnx:PROTON), H, charge 1, SMILES [H+]
- S-sulfanylglutathione (MNXM2032; chebi:58905), C10H16N3O6S2, charge -1, SMILES [NH3+][C@@H](CCC(=O)N[C@@H](CSS)C(=O)NCC(=O)[O-])C(=O)[O-]
- O2 (MNXM735438; chebi:15379), O2, charge 0, SMILES O=O
EC numbers: 1.13.11.18 (persulfide dioxygenase)

The same reaction in each source database:
- KEGG R11946: S-Sulfanylglutathione + Oxygen <=> S-Sulfinatoglutathione
- MetaCyc FESGSHTHIO-RXN (S-sulfanylglutathione:oxygen oxidoreductase): S-sulfanylglutathione + dioxygen => S-sulfinatoglutathione + H+
- Rhea 13061: S-sulfanylglutathione + O2 = glutathione S,S-dioxide + H(+)
- ModelSEED rxn41399 (S-sulfanylglutathione:oxygen oxidoreductase): O2 + S-Sulfanylglutathione = H+ + GSSO2-
